Pathway: D-ribose degradation
Organism: Mus musculus (Mouse)

Class: Carbohydrate metabolism

Sub-pathway: D-ribose 5-phosphate from beta-D-ribopyranose
Step 2 of 2: Ribokinase, gene Rbks, UniProt Q8R1Q9, EC 2.7.1.15
  D-ribose + ATP = D-ribose 5-phosphate + ADP + H(+) [RHEA:13697]
  Cofactors: Mg(2+)
  Regulation: Activated by a monovalent cation that binds near, but not in, the active site. The most likely occupant of the site in vivo is potassium. Ion binding induces a conformational change that may alter substrate affinity. Competitively inhibited by phosphonoacetic acid, etidronate, 2-carboxethylphosphonic acid, N-(phosphonomethyl)glycine, N-(phosphonomethyl)iminodiacetic acid and clodronate (By similarity).
  Location: Cytoplasm. Nucleus
  Function: Catalyzes the phosphorylation of ribose at O-5 in a reaction requiring ATP and magnesium. The resulting D-ribose-5-phosphate can then be used either for sythesis of nucleotides, histidine, and tryptophan, or as a component of the pentose phosphate pathway.
  Evidence for the pathway: by sequence model
